CTBP1: innate immunity interactions
Curated in InnateDB. Organism: Homo sapiens.

CTBP1 physically associates with HEMGN (physical association). coimmunoprecipitation, epithelial cell, embryonic kidney cell line, PMID 21988832
CTBP1 physically associates with THAP11 (physical association). coimmunoprecipitation, epithelial cell, embryonic kidney cell line, PMID 21988832